USMG5: innate immunity interactions
Curated in InnateDB. Organism: Homo sapiens.

RNF2 (RING1B) physically associates with USMG5 (physical association). coimmunoprecipitation, epithelial cell, prostate gland, PMID 24457600